Organism: Homo sapiens
Source: PanglaoDB, cell type

Members (57):
- ACTA2, ACTN1, ADAMTSL4, AKAP12, AMOTL2, ANGPT2, ARID5B, CALD1, CCN2, CCR7, CSTB, DYRK1A, ECM1, EMILIN1, FGF1, FILIP1L, FLNA, FN1, GATA3, HOPX, ITGA8, LATS2, LEF1, LRP5, MAP3K20, MEF2C, MIB1, MRC1, MYL9, NCOA2, NOCT, NOSTRIN, NR4A2, OGT, PAWR, PDE3A, PDGFB, PDGFRB, PER3, PLA2R1, PLAU, PML, PTN, RASD1, ROCK1, SERPINE2, SFRP2, SH3BGRL, SMARCA5, SNCG
- TBX18, TEK, THY1, TNS1, TPM2, TRIP4, YAP1

Category: Mesangial cells